A compound

Properties:
- Formula: C9H17N4O9P
- Exact mass: 356.0733
- Mol weight: 356.23

Reactions:
- this compound + NADP+ <=> 5-Amino-6-(5'-phosphoribosylamino)uracil + NADPH + H+ (R03458, EC 1.1.1.193)
- this compound + H2O <=> 5-Amino-6-(1-D-ribitylamino)uracil + Orthophosphate (R07280, EC 3.1.3.104)
- 2,5-Diamino-6-(5-phospho-D-ribitylamino)pyrimidin-4(3H)-one + H2O <=> this compound + Ammonia (R09377)

Pathways:
- Riboflavin metabolism (map00740)
- Metabolic pathways (map01100)
- Biosynthesis of secondary metabolites (map01110)
- Biosynthesis of cofactors (map01240)

Modules:
- Riboflavin biosynthesis, plants and bacteria, GTP => riboflavin/FMN/FAD (M00125)
- Riboflavin biosynthesis, fungi, GTP => riboflavin/FMN/FAD (M00911)

The compound described above: 5-Amino-6-(5'-phospho-D-ribitylamino)uracil
KEGG compound C04454
Also called: 5-Amino-2,6-dioxy-4-(5'-phospho-D-ribitylamino)pyrimidine; 5-Amino-6-(5-phospho-D-ribitylamino)uracil

Cross-references:
- PubChem: 7081
- ChEBI: 18247
- J-GLOBAL: J1.722.458A
